Biosynthesis and degradation of endocannabinoids and its multiple cellular actions in the brain
Cannabis and cannabinoid biology in stroke: controversies, risks, and promises. Sang-Ho Choi, et al. Stroke. ;50(9):2640-2645. PMC6713285, F1

Overview of biosynthesis and degradation of endocannabinoids and its multiple cellular actions in the brain. The endocannabinoid system is composed of cannabinoid receptors (CB1 and CB2), endocannabinoids (2-AG and AEA), and its synthesizing (DAGL and NAPE-PLD) and degrading enzymes (MAGL, and FAAH). CB1 receptors are abundant in the central nervous system, particularly in the cortex, basal ganglia, hippocampus, hypothalamus, and cerebellum. CB2 receptors are primarily present in microglia and immune system and are highly inducible following tissue injury or during neuroinflammation. As a lipid signaling molecule, 2-AG readily cross the membrane and activate CB1 receptors located in the presynaptic neurons. Activated CB1 receptor inhibits neurotransmitter release through the suppression of calcium influx and activates potassium (K+) channels, as well as induces the activation of AKT and MAPK survival pathway. Although 2-AG mainly mediates retrograde endocannabinoid signaling, AEA also activates presynaptic CB1 receptors and intracellular CB1 receptors as well. 2-AG functions as the primary cannabinoid receptor signaling molecule. 2-AG is also a significant precursor for AA and therefore plays a substantial role in pro-inflammatory pathways. 2-AG is synthesized from DAG by DAGL, while AEA is synthesized from NAPE by NAPE-PLD. MAGL is the rate-limiting enzyme in the degradation of 2-AG. 2-AG also modulates the activity of microglia and astrocytes. These glial cells also are a source for brain endocannabinoids. Increased number of microglia and astrocytes are typically found in the ischemic brain and result in increased production of proinflammatory cytokines. This process leads to a change towards a more proinflammatory milieu in the brain.Abbreviations: 2-AG, 2-arachidonoyl glycerol; AA, arachidonic acid; AEA, N-aradhidonoylethanolamine; AKT, protein kinase B; CB1, cannabinoid receptor type 1; CB2, cannabinoid receptor type 2; DAGL, diacylglycerol lipase; FAAH, fatty acid amide hydrolase; GABA, gamma aminobutyric acid; MAGL, monoacylglycerol lipase; MAPK, mitogen-activated protein kinase; NAPE-PLD, N-arachidonoyl phosphatidyl ethanol-preferring phospholipase D; NMDAR, N-methyl-D-aspartate receptor; PI3K, phosphoinositide 3-kinase; PLC, phospholipase C; PIP2, phosphatidylinositol 4,5-bisphosphate; VGCC, voltage-gated calcium channel.
